Triglycerol Degradation in Homo sapiens
Subsystem of Bordbar2011_TissueSpecific-Myocyte_MetablicNetwork (BioModels MODEL1111070002), a genome-scale metabolic model of Homo sapiens. It holds 1 reaction and 1 gene.

1. triacylglycerol hydrolase, human myocyte
   H2O + 0.001 Triglyceride, Human Myocyte → 0.001 1,2-Diacylglycerol, human myocyte + 0.028 docosahexaenoate (C22:6, n-3) + 0.015 docosapentaenoate (C22:5, n-3) + 0.018 eicosapentaenoate (C20:5, n-3) + 0.011 eicosatrienoate (C20:3, n-6) + 0.119 eicosatetraenoate (C20:4, n-6) + H+ + 0.224 hexadecanoate (n-C16:0) + 0.008 hexadecenoate (C16:1, n-7) + 0.003 heptadecanoate (C17:0) + 0.137 octadecanoate (n-C18:0) + 0.106 octadecenoate (C18:1, n-9) + 0.007 octadecatrienoate (C18:3, n-3) + 0.312 octadecadienoate (C18:2, n-6) + 0.002 pentadecanoate (C15:0) + 0.01 tetradecanoate (C14:0)  (cytoplasm)
   Genes: NM_001807.3